Compound: (S)-N-[3-(3,4-Methylenedioxyphenyl)-2-(acetylthio)methyl-1-oxoprolyl]glycine benzyl ester
KEGG compound C01315

Properties
Formula: C24H26N2O7S
Exact mass: 486.1461
Mol weight: 486.5374

Cross-references
PubChem: 4530
NIKKAJI: J2.732.431B
